Ortholog: 17beta-estradiol 17-dehydrogenase / 3beta-hydroxysteroid 3-dehydrogenase
KEGG ortholog K13373
Symbol: HSD17B7
EC: 1.1.1.62, 1.1.1.270

## Reactions catalysed
- Estradiol-17beta + NAD+ <=> Estrone + NADH + H+ (R02352)
- Estradiol-17beta + NADP+ <=> Estrone + NADPH + H+ (R02353)
- Estriol + NAD+ <=> 16alpha-Hydroxyestrone + NADH + H+ (R04681)
- Estriol + NADP+ <=> 16alpha-Hydroxyestrone + NADPH + H+ (R04682)
- 3-Keto-4-methylzymosterol + NADPH + H+ <=> 4alpha-Methylzymosterol + NADP+ (R07495)
- 11beta,17beta-Dihydroxy-4-androsten-3-one + NAD+ <=> 11beta-Hydroxyandrost-4-ene-3,17-dione + NADH + H+ (R08945)
- 11beta,17beta-Dihydroxy-4-androsten-3-one + NADP+ <=> 11beta-Hydroxyandrost-4-ene-3,17-dione + NADPH + H+ (R08980)
- Zymosterone + NADPH + H+ <=> Zymosterol + NADP+ (R12405)

## Pathways
- Steroid biosynthesis (map00100)
- Steroid hormone biosynthesis (map00140)
- Metabolic pathways (map01100)
- Biosynthesis of secondary metabolites (map01110)
- Ovarian steroidogenesis (map04913)

## Modules
- Cholesterol biosynthesis, FPP => cholesterol (M00101)

## Functional classification
- Enzymes > 1. Oxidoreductases > 1.1  Acting on the CH-OH group of donors > 1.1.1  With NAD+ or NADP+ as acceptor > 1.1.1.62  17beta-estradiol 17-dehydrogenase
- Enzymes > 1. Oxidoreductases > 1.1  Acting on the CH-OH group of donors > 1.1.1  With NAD+ or NADP+ as acceptor > 1.1.1.270  3beta-hydroxysteroid 3-dehydrogenase

## Genes in model organisms
- Homo sapiens (human): HSD17B7
- Mus musculus (house mouse): Hsd17b7
- Rattus norvegicus (rat): Hsd17b7
- Danio rerio (zebrafish): hsd17b7

## Cross-references
- GO: 0004303 0050576

## References
- Marijanovic Z et al. Closing the gap: identification of human 3-ketosteroid reductase, the last unknown enzyme of mammalian cholesterol biosynthesis. Mol Endocrinol 17:1715-25 (2003) doi:10.1210/me.2002-0436
